Organism: Plasmodium vivax (strain Salvador I)

Member: GDP-fucose protein O-fucosyltransferase 2, gene POFUT2, UniProt A5K6G1, EC 2.4.1.221
  L-seryl-[protein] + GDP-beta-L-fucose => 3-O-(alpha-L-fucosyl)-L-seryl-[protein] + GDP + H(+) [RHEA:63644] PMID:28916755
  L-threonyl-[protein] + GDP-beta-L-fucose => 3-O-(alpha-L-fucosyl)-L-threonyl-[protein] + GDP + H(+) [RHEA:70491] PMID:28916755
  Location: Endoplasmic reticulum
  Function: Catalyzes the reaction that attaches fucose through an O-glycosidic linkage to a conserved serine or threonine residue in the consensus sequence C1-X-X-S/T-C2 of thrombospondin type I repeats (TSRs) where C1 and C2 are the first and second cysteines of the repeat, respectively (PubMed:28916755). O-fucosylates sporozoite proteins CSP and TRAP (PubMed:28916755). O-fucosylation regulates stability and intracellular trafficking of TRAP but not of CSP (By similarity). Probably by regulating protein O-fucosylation, may play a role in parasite transmission to the mosquito vector and/or infection of the vertebrate host hepatocytes; however, POFUT2 involvement in transmission/infection is controversial (By similarity).
  Evidence for the pathway: experimental (PMID:28916755)

Pathway: protein glycosylation (protein modification) in Plasmodium vivax (strain Salvador I).
